Pentose phosphate pathway in Staphylococcus epidermidis (strain ATCC 35984 / DSM 28319 / BCRC 17069 / CCUG 31568 / BM 3577 / RP62A)

Class: Carbohydrate degradation

Member: Transketolase, gene tkt (SERP0912), UniProt Q5HPJ9, EC 2.2.1.1
  D-sedoheptulose 7-phosphate + D-glyceraldehyde 3-phosphate = aldehydo-D-ribose 5-phosphate + D-xylulose 5-phosphate [RHEA:10508]
  Cofactors: Mg(2+), Ca(2+), Mn(2+), Co(2+), thiamine diphosphate
  Function: Catalyzes the transfer of a two-carbon ketol group from a ketose donor to an aldose acceptor, via a covalent intermediate with the cofactor thiamine pyrophosphate (By similarity). Thus, catalyzes the reversible transfer of a two-carbon ketol group from sedoheptulose-7-phosphate to glyceraldehyde-3-phosphate, producing xylulose-5-phosphate and ribose-5-phosphate (By similarity).
  Evidence for the pathway: curator inference

Sub-pathway: D-ribose 5-phosphate from D-ribulose 5-phosphate (non-oxidative stage)
Step 1 of 1: Ribose-5-phosphate isomerase A, gene rpiA (SERP1924), UniProt Q5HLQ9, EC 5.3.1.6
  aldehydo-D-ribose 5-phosphate = D-ribulose 5-phosphate [RHEA:14657]
  Evidence for the pathway: by sequence model

Sub-pathway: D-ribulose 5-phosphate from D-glucose 6-phosphate (oxidative stage)
Step 3 of 3: 6-phosphogluconate dehydrogenase, decarboxylating, gene gnd (SERP1071), UniProt Q5HP42, EC 1.1.1.44
  6-phospho-D-gluconate + NADP(+) = D-ribulose 5-phosphate + CO2 + NADPH [RHEA:10116]
  Function: Catalyzes the oxidative decarboxylation of 6-phosphogluconate to ribulose 5-phosphate and CO(2), with concomitant reduction of NADP to NADPH.
  Evidence for the pathway: by similarity
